UDPMurAc(oyl-L-Ala-D-gamma-Glu-L-Lys-D-Ala-D-Ala) (cpd02862) in ModelSEED biochemistry

formula C40H62N9O26P2, charge -3, mass 1146.0; SMILES CC(=O)N[C@H]1[C@@H](OP(=O)([O-])OP(=O)([O-])OC[C@H]2O[C@@H](n3ccc(=O)[nH]c3=O)[C@H](O)[C@@H]2O)O[C@H](CO)[C@@H](O)[C@@H]1O[C@H](C)C(=O)N[C@@H](C)C(=O)N[C@H](CCC(=O)N[C@@H](CCCC[NH3+])C(=O)N[C@H](C)C(=O)N[C@H](C)C(=O)[O-])C(=O)[O-]; InChIKey PFMVORMCVGOQKR-XNCOKRRHSA-K

Synonyms: UDP-Mur2Ac(oyl-L-Ala-g-D-Glu-L-Lys-D-Ala-D-Ala); UDP-MurNAc-L-Ala-g-D-Glu-L-Lys-D-Ala-D-Ala; UDP-MurNAc-pentapeptide; UDP-N-acetyl-alpha-D-muramoyl-L-alanyl-gamma-D-glutamyl-L-lysyl-D-alanyl-D-alanine; UDP-N-acetylmuramoyl-L-alanyl-D-glutamyl-L-lysyl-D-alanyl-D-alanine; UDP-N-acetylmuramoyl-L-alanyl-gamma-D-glutamyl-L-lysyl-D-alanyl-D- alanine; UDP-N-acetylmuramoyl-L-alanyl-gamma-D-glutamyl-L-lysyl-D-alanyl-D-alanine

KEGG C04702; MetaCyc C3; ChEBI 70758; BiGG uAgla, uGgla

Formed in:
- ATP + Ala-Ala + UDP-N-acetylmuramoyl-L-alanyl-gamma-D-glutamyl-L-lysine <=> ADP + Phosphate + H+ + UDPMurAc(oyl-L-Ala-D-gamma-Glu-L-Lys-D-Ala-D-Ala) (rxn03141, EC 6.3.2.10)
- UDPMurAc(oyl-L-Ala-D-gamma-Glu-L-Lys-D-Ala-D-Ala) [outside] <=> UDPMurAc(oyl-L-Ala-D-gamma-Glu-L-Lys-D-Ala-D-Ala) [inside] (rxn29894)
Consumed in:
- Undecaprenylphosphate + UDPMurAc(oyl-L-Ala-D-gamma-Glu-L-Lys-D-Ala-D-Ala) <=> UMP + MurAc(oyl-L-Ala-D-gamma-Glu-L-Lys-D-Ala-D-Ala)-diphospho- undecaprenol (rxn03903, EC 2.7.8.13)
- H2O + UDPMurAc(oyl-L-Ala-D-gamma-Glu-L-Lys-D-Ala-D-Ala) <=> D-Alanine + UDP-N-acetylmuramoyl-L-alanyl-D-glutamyl-L-lysyl-D-alanine (rxn14121)
- UDPMurAc(oyl-L-Ala-D-gamma-Glu-L-Lys-D-Ala-D-Ala) + L-Alanyl-tRNA <=> H+ + UDP-N-acetylmuramoyl-L-alanyl-D-glutamyl-N6-(L-alanyl)-L-lysyl-D- alanyl-D-alanine + tRNA (rxn14201)
- UDPMurAc(oyl-L-Ala-D-gamma-Glu-L-Lys-D-Ala-D-Ala) + Charged-ALA-tRNAs <=> UDP-N-acetylmuramoyl-L-alanyl-D-glutamyl-N6-(L-alanyl)-L-lysyl-D- alanyl-D-alanine + ALA-tRNAs (rxn17489, EC 2.3.2.10)
- H2O + UDPMurAc(oyl-L-Ala-D-gamma-Glu-L-Lys-D-Ala-D-Ala) <=> D-Alanine + UDP-Mur2Ac(oyl-L-Ala-g-D-Glu-L-Lys-D-Ala) (rxn18067, EC 3.4.17.14)
- UDPMurAc(oyl-L-Ala-D-gamma-Glu-L-Lys-D-Ala-D-Ala) + di-trans,poly-cis-Undecaprenyl phosphate <=> UMP + N-acetylmuramoyl-L-alanyl-gamma-D-glutamyl-L-lysyl- D-alanyl-D-alanine-diphosphoundecaprenol (rxn25274, EC 2.7.8.13)
- UDPMurAc(oyl-L-Ala-D-gamma-Glu-L-Lys-D-Ala-D-Ala) + L-Alanyl-tRNA <=> UDP-N-acetylmuramoyl-L-alanyl-D-glutamyl-N6-(L-alanyl)-L-lysyl-D- alanyl-D-alanine + tRNA(Ala) (rxn39471)
- UDPMurAc(oyl-L-Ala-D-gamma-Glu-L-Lys-D-Ala-D-Ala) + di-trans,poly-cis-Undecaprenyl phosphate <=> UMP + MurAc(oyl-L-Ala-D-gamma-Glu-L-Lys-D-Ala-D-Ala)-diphospho- undecaprenol (rxn39510)
- UDPMurAc(oyl-L-Ala-D-gamma-Glu-L-Lys-D-Ala-D-Ala) + L-Alanyl-tRNA <=> H+ + tRNA(Ala) + UDP-N-acetyl-alpha-D-muramoyl-L-alanyl-gamma-D-glutamyl-N(6)-(L-alanyl)-L-lysyl-D-alanyl-D-alanine (rxn48756)